Organism: Zymomonas mobilis subsp. mobilis (strain ATCC 31821 / ZM4 / CP4)

Sub-pathway: L-isoleucine from 2-oxobutanoate
Step 2 of 4: Ketol-acid reductoisomerase (NADP(+)), gene ilvC (ZMO1141), UniProt Q9X5F8, EC 1.1.1.86
  (2R)-2,3-dihydroxy-3-methylbutanoate + NADP(+) = (2S)-2-acetolactate + NADPH + H(+) [RHEA:22068]
  (2R,3R)-2,3-dihydroxy-3-methylpentanoate + NADP(+) = (S)-2-ethyl-2-hydroxy-3-oxobutanoate + NADPH + H(+) [RHEA:13493]
  Cofactors: Mg(2+)
  Function: Involved in the biosynthesis of branched-chain amino acids (BCAA). Catalyzes an alkyl-migration followed by a ketol-acid reduction of (S)-2-acetolactate (S2AL) to yield (R)-2,3-dihydroxy-isovalerate. In the isomerase reaction, S2AL is rearranged via a Mg-dependent methyl migration to produce 3-hydroxy-3-methyl-2-ketobutyrate (HMKB). In the reductase reaction, this 2-ketoacid undergoes a metal-dependent reduction by NADPH to yield (R)-2,3-dihydroxy-isovalerate.
  Evidence for the pathway: by sequence model
Step 3 of 4: Dihydroxy-acid dehydratase, gene ilvD (ZMO1792), UniProt Q5NLJ4, EC 4.2.1.9
  (2R)-2,3-dihydroxy-3-methylbutanoate => 3-methyl-2-oxobutanoate + H2O [RHEA:24809]
  (2R,3R)-2,3-dihydroxy-3-methylpentanoate => (S)-3-methyl-2-oxopentanoate + H2O [RHEA:27694]
  Cofactors: [2Fe-2S] cluster, Mg(2+)
  Function: Functions in the biosynthesis of branched-chain amino acids. Catalyzes the dehydration of (2R,3R)-2,3-dihydroxy-3-methylpentanoate (2,3-dihydroxy-3-methylvalerate) into 2-oxo-3-methylpentanoate (2-oxo-3-methylvalerate) and of (2R)-2,3-dihydroxy-3-methylbutanoate (2,3-dihydroxyisovalerate) into 2-oxo-3-methylbutanoate (2-oxoisovalerate), the penultimate precursor to L-isoleucine and L-valine, respectively.
  Evidence for the pathway: by sequence model

Pathway: L-isoleucine biosynthesis (amino-acid biosynthesis) in Zymomonas mobilis subsp. mobilis (strain ATCC 31821 / ZM4 / CP4).
